Organism: Homo sapiens

Complexes listed under this subunit:
- [this subunit], CHAF1B [Havugimana2012, SPIKE, hu.MAP]
- Replication-coupled CAF-1-MBD1-ETDB1 complex: [this subunit], SETDB1, MBD1 [CORUM, Compleat; PMID 15327775]

Subunit: CHAF1A